Regulator: CIITA (class II major histocompatibility complex transactivator)
Species: Homo sapiens
Database: CollecTRI2
Regulator class: transcription cofactor
Content: signed links from curated resources and from text mining of abstracts (ExTRI2); counts in brackets are statements of an increase or a decrease

Activated targets (40):
- B2M (beta-2-microglobulin): ExTRI2 (2 up, 0 down); PMID 25366989, 9806639, 10809673
- CCR7 (C-C motif chemokine receptor 7): ExTRI2; PMID 21464590
- CD274 (CD274 molecule): ExTRI2; PMID 21368758
- CD74 (CD74 molecule): ExTRI2 (3 up, 0 down); PMID 25366989, 26500140, 19481818, 32855215, 37818353
- CD80 (CD80 molecule): ExTRI2; PMID 16143061, 23621273
- CD86 (CD86 molecule): ExTRI2 (2 up, 1 down); PMID 21464590, 23621273, 16143061, 26506955
- CTSS (cathepsin S): ExTRI2; PMID 12471103
- HLA-A (major histocompatibility complex, class I, A): ExTRI2, TRRUST, SIGNOR (8 up, 1 down); PMID 10329350, 34352044, 10845913, 19251712, 34956181, 34180145
- HLA-B (major histocompatibility complex, class I, B): ExTRI2, TRRUST (2 up, 0 down); PMID 11053628
- HLA-C (major histocompatibility complex, class I, C): ExTRI2, TRRUST, SIGNOR (17 up, 0 down); PMID 11053628, 22272574, 21989738, 25127861, 32103629, 31870593, 10913187, 12072194 and 11 more
- HLA-DMA (major histocompatibility complex, class II, DM alpha): ExTRI2, TRRUST, SIGNOR (5 up, 0 down); PMID 9300700, 7495736, 11332992, 21940994, 10809673, 11431425, 15644645, 35433496
- HLA-DMB (major histocompatibility complex, class II, DM beta): ExTRI2, TRRUST, SIGNOR (5 up, 0 down); PMID 9300700, 9600954, 11332992, 11889043, 7495736
- HLA-DOA (major histocompatibility complex, class II, DO alpha): ExTRI2, TRRUST, SIGNOR (5 up, 0 down); PMID 11823510, 19620312
- HLA-DOB (major histocompatibility complex, class II, DO beta): ExTRI2, TRRUST, SIGNOR (7 up, 0 down); PMID 11823510, 12492813, 12938212, 10903745
- HLA-DPB1 (major histocompatibility complex, class II, DP beta 1): ExTRI2, TRRUST, SIGNOR (4 up, 0 down); PMID 11889043, 11431425, 12938212, 9144488, 10725724, 11053628
- HLA-DQB1 (major histocompatibility complex, class II, DQ beta 1): TRRUST, SIGNOR (2 up, 0 down); PMID 11332992
- HLA-DRA (major histocompatibility complex, class II, DR alpha): ExTRI2, TRRUST, SIGNOR (9 up, 0 down); PMID 9600954, 10886240, 11429551, 11889043, 9300692, 16236793, 17478518, 9352360 and 2 more
- HLA-DRB1 (major histocompatibility complex, class II, DR beta 1): TRRUST, SIGNOR (2 up, 0 down); PMID 10886240
- HLA-DRB3 (major histocompatibility complex, class II, DR beta 3): TRRUST, SIGNOR (2 up, 0 down); PMID 10886240
- HLA-DRB4 (major histocompatibility complex, class II, DR beta 4): TRRUST, SIGNOR (2 up, 0 down); PMID 10886240
- HLA-DRB5 (major histocompatibility complex, class II, DR beta 5): TRRUST, SIGNOR (2 up, 0 down); PMID 10886240
- HLA-DRB6 (major histocompatibility complex, class II, DR beta 6 (pseudogene)): ExTRI2; PMID 9300692
- HLA-E (major histocompatibility complex, class I, E): ExTRI2, SIGNOR (5 up, 0 down); PMID 11137213, 14678199
- HLA-F (major histocompatibility complex, class I, F): ExTRI2, TRRUST, SIGNOR (5 up, 0 down); PMID 11137213, 14678199
- HLA-G (major histocompatibility complex, class I, G): ExTRI2, TRRUST, SIGNOR (5 up, 0 down); PMID 11137218, 9806639, 10725724, 11137213, 19758196, 14678199, 16879803
- IFNG (interferon gamma): ExTRI2 (3 up, 1 down); PMID 9551976, 16703565, 12828554, 11118314
- MAPK1 (mitogen-activated protein kinase 1): ExTRI2; PMID 32855215
- MDM2 (MDM2 proto-oncogene): ExTRI2; PMID 33866408
- NOS2 (nitric oxide synthase 2): ExTRI2; PMID 30165873
- PDCD1LG2 (programmed cell death 1 ligand 2): ExTRI2; PMID 21368758
- PLXNA1 (plexin A1): ExTRI2, TRRUST; PMID 15814328, 12910265, 16703565
- PSMB8 (proteasome 20S subunit beta 8): ExTRI2; PMID 21989738
- PSMB9 (proteasome 20S subunit beta 9): ExTRI2; PMID 21989738
- PSMC5 (proteasome 26S subunit, ATPase 5): TRRUST; PMID 22771340
- SLC26A3 (solute carrier family 26 member 3): ExTRI2, TRRUST (4 up, 0 down); PMID 9300700, 8676072, 7749985, 9600954, 9300692, 9315472, 9013947
- SOST (sclerostin): ExTRI2; PMID 35760800
- SRPRA (SRP receptor subunit alpha): ExTRI2 (2 up, 0 down); PMID 11857059, 10903745, 7749985
- TNF (tumor necrosis factor): ExTRI2 (2 up, 0 down); PMID 21464590, 23621273
- TNFSF11 (TNF superfamily member 11): ExTRI2; PMID 35760800
- TRIM22 (tripartite motif containing 22): ExTRI2; PMID 27089879

Repressed targets (22):
- CCND1 (cyclin D1): ExTRI2; PMID 11564890, 15577315
- CNTN2 (contactin 2): ExTRI2; PMID 21813598
- COL1A1 (collagen type I alpha 1 chain): ExTRI2, TRRUST (0 up, 2 down); PMID 16439692
- COL1A2 (collagen type I alpha 2 chain): ExTRI2, TRRUST (0 up, 8 down); PMID 16439692, 15247294, 16982097, 16703565, 19358337
- CTSE (cathepsin E): ExTRI2 (0 up, 4 down); PMID 15100295, 16703565
- FASLG (Fas ligand): ExTRI2, TRRUST (2 up, 3 down); PMID 14563113, 11207239, 11999167, 16703565, 32103629
- IFNB1 (interferon beta 1): ExTRI2 (0 up, 2 down); PMID 7595221
- IL10 (interleukin 10): ExTRI2 (1 up, 6 down); PMID 15661876, 32103629
- IL4 (interleukin 4): ExTRI2, TRRUST, SIGNOR (4 up, 15 down); PMID 10946277, 17645498, 11564890, 10204493, 11438649, 12538670, 16703565, 32103629
- IL6 (interleukin 6): ExTRI2 (1 up, 1 down); PMID 33604554
- MMP9 (matrix metallopeptidase 9): ExTRI2, TRRUST (0 up, 5 down); PMID 15247301
- MYOG (myogenin): ExTRI2; PMID 21576360
- NFATC1 (nuclear factor of activated T cells 1): ExTRI2 (0 up, 3 down); PMID 20466061
- NOS3 (nitric oxide synthase 3): ExTRI2 (0 up, 3 down); PMID 30716531
- OSCAR (osteoclast associated Ig-like receptor): ExTRI2 (0 up, 3 down); PMID 20466061
- PDK4 (pyruvate dehydrogenase kinase 4): ExTRI2 (1 up, 2 down); PMID 26243517
- PPP3CA (protein phosphatase 3 catalytic subunit alpha): ExTRI2 (0 up, 2 down); PMID 20478458
- S100A4 (S100 calcium binding protein A4): ExTRI2, TRRUST, SIGNOR (0 up, 9 down); PMID 17143014
- SIRT1 (sirtuin 1): ExTRI2, TRRUST (0 up, 10 down); PMID 22064865, 26619800, 26243517, 21890893
- SNCA (synuclein alpha): ExTRI2; PMID 30165873
- TAT (tyrosine aminotransferase): ExTRI2; PMID 27089879
- TMED2 (transmembrane p24 trafficking protein 2): ExTRI2; PMID 17222823

Targets with no sign in the literature, given a positive sign by the database's default rules (14):
- CREBBP (CREB binding lysine acetyltransferase): TRRUST; PMID 9858618
- EHMT2 (euchromatic histone lysine methyltransferase 2): ExTRI2; PMID 28209712
- EIF3I (eukaryotic translation initiation factor 3 subunit I): ExTRI2; PMID 16703565, 15577315
- IFI30 (IFI30 lysosomal thiol reductase): ExTRI2; PMID 15240658
- IRF1 (interferon regulatory factor 1): TRRUST; PMID 12052885, 15950283
- IRF2 (interferon regulatory factor 2): TRRUST; PMID 15950283
- KPNA6 (karyopherin subunit alpha 6): ExTRI2; PMID 16703565
- POU2F1 (POU class 2 homeobox 1): ExTRI2; PMID 8676072
- POU2F2 (POU class 2 homeobox 2): ExTRI2; PMID 8676072
- PTPRR (protein tyrosine phosphatase receptor type R): ExTRI2; PMID 16703565
- RAB4B (RAB4B, member RAS oncogene family): ExTRI2, TRRUST; PMID 17175541
- SMARCA4 (SWI/SNF related BAF chromatin remodeling complex subunit ATPase 4): ExTRI2; PMID 15781111
- STAT1 (signal transducer and activator of transcription 1): TRRUST; PMID 12052885
- TAP1 (transporter 1, ATP binding cassette subfamily B member): ExTRI2; PMID 16703565
